Organism: Homo sapiens
Source: DIANA-TarBase

Experimentally supported targets (129):
ADSS2, AFF1, AFF4, AHR, ARPP19, ATF7IP2, B2M, BCAR3, BET1, BTF3L4, C1orf52, CCN2, CCND1, CCNG2, CD226, CDC73, CEP350, CHST15, CHUK, COPA, CSDE1, DDX3Y, DICER1, DST, EFR3A,
EPB41L4B, ERCC6, FBN2, G3BP1, GLCCI1, GLCE, GLIS3, GNPDA1, GOLGA5, GOPC, GTF2H3, GTPBP2, HBS1L, HDIP1, HEATR5A, HMBOX1, HNF4G, HNRNPR, HSD17B12, IDS, IL6ST, INPP5F, IRF9, JMJD1C, KBTBD8,
KLHL42, LDLR, LHFPL2, LRBA, MBNL1, MICA, MIPEP, MORF4L2, MRPL20, MTPN, MYL12A, NAP1L2, NGLY1, NHLRC2, NOTCH2, NPTN, PAICS, PANK3, PATL1, PBRM1, PCNP, PDS5B, PFKFB2, POU2F1, PPP1CB,
PPP4R3A, PSIP1, PSME4, PTGS2, PTX3, QSER1, RABGGTB, RALGDS, RARS1, RBM11, RCOR1, REPS2, RGP1, RLIG1, RNF138, SCARB2, SGMS2, SIK2, SMIM7, SOD2, SON, SPATA13, SQSTM1, SRGAP1, SRRM2,
STAT3, SWAP70, TAF1, TBC1D1, TGFBR3, TJP1, TM4SF1, TMPO, TNRC6A, TRAM1, TRAM2, TTI1, TUBA1A, TVP23B, TXNIP, TXNRD1, UBE2E1, UQCRH, USP35, USP37, VHL, WBP2, WDR26, WDR35, WNK1,
XRN1, ZBTB1, ZBTB38, ZDHHC2

microRNA: hsa-miR-7-1-3p
